Text mining of the figure suggests these Homo sapiens genes: TLR4, CGAS, TBK1, IRF3, STAT1, STAT2, IRF9

Caption: Host innate immunity during ASFV infection. ASFV primarily targets porcine macrophages, where it is detected by both membrane-bound and PRRs. Recognition of viral components triggers diverse signaling pathways that converge on transcription factors like NF-κB and IRF3, which in turn promote the production of interferons and inflammatory mediators. Binding of IFNs to their receptors activates downstream signaling, notably through the canonical STAT1-STAT2 heterodimer, which associates with interferon-stimulated response elements to induce a broad spectrum of ISGs. In parallel, STAT1 homodimers promote proinflammatory signaling. ASFV infection also triggers activation of the NLRP3 inflammasome, leading to pyroptotic cell death. However, ASFV has evolved multiple strategies to suppress host immunity: several viral proteins (indicated in red) disrupt IFN and cytokine production during early transcriptional events. Importantly, the degree to which ASFV impairs antigen presentation in macrophages appears to vary among viral strains
Paper: Pattern recognition receptors and their roles in antiviral innate immunity in livestock. Shujing Liu, et al. Front Immunol. 2026 Jan 28;16(NA). PMC12891095, F2
Pathway figure: Host innate immunity during ASFV infection
